Autophagy is negatively regulated by the phosphatidylinositol 3-kinase (PI3 K)/Akt signaling pathway, which activates mammalian target of rapamycin (mTOR) in response to growth factors and also phosphorylates Beclin 1
The Impact of Autophagy on Cell Death Modalities. Stefan W. Ryter, et al. Int J Cell Biol. 2014;2014:502676. PMC3932252, F2

Autophagy is negatively regulated by the phosphatidylinositol 3-kinase (PI3 K)/Akt signaling pathway, which activates mammalian target of rapamycin (mTOR) in response to growth factors and also phosphorylates Beclin 1. The adenosine 5′-monophosphate-activated protein kinase (AMPK) negatively regulates mTOR thereby acting as a positive regulator of autophagy in response to AMP levels. mTOR resides in the mTOR signaling complex (mTORC1), which regulates the mammalian uncoordinated-51-like protein kinase (ULK1) complex, consisting of ULK1, ATG13, ATG101, and RB1CC1. Autophagy is also regulated by the Beclin 1 complex, consisting of Beclin 1, class III phosphatidylinositol-3-kinase (VPS34 or PI3KC3) and ATG14L or UVRAG. Stimulation of the Beclin 1 complex generates phosphatidylinositol-3-phosphate (PI3P), which triggers autophagosomal nucleation. Autophagosome membrane elongation is regulated by ubiquitin-like conjugation systems. ATG12 is conjugated to ATG5 by ATG7 and ATG10 enzymes, which results in the formation of the ATG5-ATG12-ATG16L1 complex. The Atg8 conjugation system involves microtubule-associated protein-1 light chain 3 (LC3, ATG8). LC3 and other Atg8 homologues are modified with the cellular lipid phosphatidylethanolamine. Pro-LC3 is cleaved by ATG4B to generate the LC3-I form. ATG4D may similarly process other Atg8 homologs. Lipid conjugation of LC3-I occurs from the action of ATG7 and ATG3 activities. The conversion of LC3-I (free form) to LC3-II (lipid-conjugated form) is a major step in autophagosome formation. Antiapoptotic Bcl-2 family proteins can interact with the autophagy machinery at the site of Beclin1, resulting in inhibition of autophagy. The tumor suppressor protein p53 and activated caspases potentially interact with the autophagy machinery at the indicated sites. Caspase processing can result in activation of autophagy (e.g., Atg4D) or inhibition of autophagy (e.g., Beclin 1, Atg3). Additionally, Atg12 and a cleavage product of Atg5 can act as proapoptotic mediators by antagonizing antiapoptotic Bcl-2 family proteins.

Possible Homo sapiens genes, matched automatically to the figure's text: UVRAG, MTOR, RB1CC1, ATG13, ULK1, ATG101, ATG4D, ATG5, ATG7, ATG12, ATG10, ATG3, ATG4B
